N6-L-threonylcarbamoyladenine synthase
KEGG ortholog K01409
Symbol: OSGEP, KAE1, QRI7
EC: 2.3.1.234

[Reactions catalysed]
L-Threonylcarbamoyladenylate + tRNA adenine <=> AMP + N6-L-Threonylcarbamoyladenine in tRNA (R10648)

[Diseases]
Galloway-Mowat syndrome (H01722)

[Functional classification]
KEGG Orthology (KO) > Brite Hierarchies > Protein families: genetic information processing > Transfer RNA biogenesis
Enzymes > 2. Transferases > 2.3  Acyltransferases > 2.3.1  Transferring groups other than aminoacyl groups > 2.3.1.234  N6-L-threonylcarbamoyladenine synthase
Transfer RNA biogenesis > Eukaryotic type > tRNA modification factors > KEOPS/EKC complex
Transfer RNA biogenesis > Prokaryotic type > tRNA modification factors > KEOPS/EKC complex

[Genes in model organisms]
Homo sapiens (human): OSGEP, OSGEPL1
Mus musculus (house mouse): Osgep, Osgepl1
Drosophila melanogaster (fruit fly): Tcs4, Tcs3
Caenorhabditis elegans (nematode): C01G10.10, Y71H2AM.1
Saccharomyces cerevisiae (budding yeast): QRI7, KAE1
Arabidopsis thaliana (thale cress): GCP1, AT4G22720
Rattus norvegicus (rat): Osgep, Osgepl1
Danio rerio (zebrafish): osgepl1, osgep
Schizosaccharomyces pombe (fission yeast): pgp1, kae1
Oryza sativa japonica (Japanese rice): 4338033, 9270395

[Cross-references]
COG: COG0533
GO: 0061711

[References]
El Yacoubi B et al. A role for the universal Kae1/Qri7/YgjD (COG0533) family in tRNA modification. EMBO J 30:882-93 (2011) doi:10.1038/emboj.2010.363
Oberto J et al. Qri7/OSGEPL, the mitochondrial version of the universal Kae1/YgjD protein, is essential for mitochondrial genome maintenance. Nucleic Acids Res 37:5343-52 (2009) doi:10.1093/nar/gkp557
Seki Y et al. Sequencing analysis of a putative human O-sialoglycoprotein endopeptidase gene (OSGEP) and analysis of a bidirectional promoter between the OSGEP and APEX genes. Gene 285:101-8 (2002) doi:10.1016/S0378-1119(02)00429-8
